4-Hydroxyphenylglyoxylate
KEGG compound C03590
Also called: 4-Hydroxybenzoylformate; 4-Hydroxyphenylglyoxylic acid; 2-(4-Hydroxyphenyl)-2-oxoacetate

Properties
  Formula: C8H6O4
  Exact mass: 166.0266
  Mol weight: 166.13

Reactions
  4-Hydroxyphenylglyoxylate <=> 4-Hydroxybenzaldehyde + CO2 (R02672, EC 4.1.1.7)
  (S)-4-Hydroxymandelate + Acceptor <=> 4-Hydroxyphenylglyoxylate + Reduced acceptor (R04160, EC 1.1.99.31)
  D-4-Hydroxyphenylglycine + 2-Oxoglutarate <=> 4-Hydroxyphenylglyoxylate + L-Glutamate (R04234, EC 2.6.1.72)
  4-Hydroxyphenylglyoxylate + L-Tyrosine <=> L-4-Hydroxyphenylglycine + 3-(4-Hydroxyphenyl)pyruvate (R06626, EC 2.6.1.103)
  (S)-4-Hydroxymandelate + Oxygen <=> 4-Hydroxyphenylglyoxylate + Hydrogen peroxide (R06633, EC 1.1.3.46)

Pathways
  Monobactam biosynthesis (map00261)
  Aminobenzoate degradation (map00627)
  Biosynthesis of vancomycin group antibiotics (map01055)
  Metabolic pathways (map01100)
  Biosynthesis of secondary metabolites (map01110)
  Microbial metabolism in diverse environments (map01120)

Cross-references
  CAS: 15573-67-8
  PubChem: 6381
  ChEBI: 28719
  J-GLOBAL: J410.258D
